MNXR164132: reaction in the MetaNetX namespace

Reaction: ent-cassa-12,15-dien-2beta-ol (MNXM147757) + a reduced flavin (MNXM728238) + O2 (MNXM735438) = an oxidized flavin (MNXM729100) + ent-cassa-12,15-dien-2-one (MNXM745663) + 2 H2O (WATER)
Not balanced or not checked.
Compounds:
- ent-cassa-12,15-dien-2beta-ol (MNXM147757; chebi:138967), C20H32O, charge 0, SMILES C=CC1=CC[C@@H]2[C@H](CC[C@@H]3C(C)(C)C[C@H](O)C[C@@]23C)[C@@H]1C
- a reduced flavin (MNXM728238; chebi:62787), C12H11N4O2*, charge 0, SMILES [*]N1C2=CC(C)=C(C)C=C2NC2=C1NC(=O)NC2=O
- O2 (MNXM735438; chebi:15379), O2, charge 0, SMILES O=O
- an oxidized flavin (MNXM729100; chebi:60531), C12H8N4O2*, charge -1, SMILES [*]N1C2=CC(C)=C(C)C=C2N=C2C(=O)[N-]C(=O)N=C21
- ent-cassa-12,15-dien-2-one (MNXM745663; chebi:138969), C20H30O, charge 0, SMILES C=CC1=CC[C@@H]2[C@H](CC[C@@H]3C(C)(C)CC(=O)C[C@@]23C)[C@@H]1C
- H2O (WATER; mnx:WATER), H2O, charge 0, SMILES [H]O[H]

The same reaction in each source database:
- MetaCyc RXN-18941: ent-cassa-12,15-dien-2beta-ol + a reduced [NADPH-hemoprotein reductase] + dioxygen => ent-cassa-12,15-dien-2-one + an oxidized [NADPH-hemoprotein reductase] + 2 H2O
